P4HTM (Homo sapiens): relations recorded in Comparative Toxicogenomics Database
This database curates links between chemicals and genes. Its gene-to-gene pairs are inferred by rule, often only because both genes are linked to the same chemical, so the cited papers may not show a direct effect.

P4HTM changes the state of HIF1A.
P4HTM has its expression controlled by INS [PMID 28628672]; NOG [PMID 27188386]; TGFB1 [PMID 30165855].
P4HTM is affected by 17beta-estradiol [PMID 30165855]; 3-isobutyl-1-methyl-7H-xanthine [PMID 28628672]; 4,4'-sulfonyldiphenol [PMID 31601247]; FREE Fe [PMID 19263519]; Iron [PMID 19263519]; L-ascorbic acid [PMID 19263519]; acrylamide [PMID 32763439]; aflatoxin B1 [PMID 22100608]; aristolochic acid A [PMID 33212167]; benzo[a]pyrene diol epoxide I [PMID 20382639]; bis(2-chloroethyl) sulfide [PMID 25102026]; bisphenol A [PMID 28628672]; butanal [PMID 26079696]; cobalt dichloride [PMID 15695372]; coumarin [PMID 35688186]; cyclosporin A [PMID 20106945]; cypermethrin [PMID 32573024]; dexamethasone [PMID 28628672]; dorsomorphin [PMID 27188386]; doxorubicin [PMID 29803840]; ethyl methanesulfonate [PMID 23649840]; fulvestrant [PMID 31601247]; indometacin [PMID 28628672]; iron dichloride [PMID 19263519]; lead(0) [PMID 28903495].
P4HTM is affected by manganese(II) chloride [PMID 19263519]; methyl methanesulfonate [PMID 23649840]; ozone [PMID 35430440]; picoxystrobin [PMID 33512557]; silicon dioxide [PMID 25895662]; sunitinib [PMID 31533062]; temozolomide [PMID 31758290]; tert-butyl hydroperoxide [PMID 15336504]; valproic acid [PMID 23179753, 25979313, 26272509, 27188386, 28001369, 29154799]; vorinostat [PMID 27188386].